Category: juvenile polyposis
Organism: Homo sapiens
Source: CancerGeneCensus, cancer syndrome

Members (2):
- BMPR1A, SMAD4